TNC: pathway-derived functional interactions
Reactome functional interaction network. Organism: Homo sapiens.

TNC acts on [activation] SRC.
TNC acts on and is acted on by [activation, catalysis, same complex, shared input] FAM20C.
TNC is acted on by [activation] FAM20A.
TNC is acted on by [expression control] ETS1, FLI1, JUN, KCNH2, NFKB1, SMAD2, SMAD3, SMAD4, SP3.
TNC is functionally linked, without direction, to [same complex, shared input] ACAN, BCAN, ITGA2, ITGA7, ITGA8, ITGA9, ITGAV, ITGAX, ITGB1, ITGB3, ITGB6, NCAN, PXN, SAT1, SDC3, SDC4, VCAN.